Regulon: ArgR regulon
Species: Dorea formicigenerans ATCC 27755
Database: RegPrecise 3
Biological process: Arginine biosynthesis
Effector: Arginine
Regulator family: ArgR
Regulator locus tag: DORFOR_00082
Regulog: ArgR - Clostridia-3
Regulator type: Transcription factor
Regulation mode: repressor (activator)
Size: 6 genes in 2 operons
Method: comparative genomics reconstruction; positions are relative to the first gene's start codon

Regulated operons:
- argC-GNAT-argJ-argB-argD. Site: TTGTATAATCATGCAC at -75 (score 4.6). Genes: argC (DORFOR_02487): N-acetyl-gamma-glutamyl-phosphate reductase (EC 1.2.1.38); GNAT (DORFOR_02486): Acetyltransferase, GNAT family (EC 2.3.1.-); argJ (DORFOR_02485): Glutamate N-acetyltransferase (EC 2.3.1.35) / N-acetylglutamate synthase (EC 2.3.1.1); argB (DORFOR_02484): Acetylglutamate kinase (EC 2.7.2.8); argD (DORFOR_02483): Acetylornithine aminotransferase (EC 2.6.1.11).
- argG. Site: TTGCATATTTATGAAT at -103 (score 5.3). Genes: argG (DORFOR_00300): Argininosuccinate synthase (EC 6.3.4.5).
